aromatic-amino-acid transaminase
Rhea reaction RHEA:25796

Enzyme classification: EC 2.6.1.57, aromatic-amino-acid transaminase
Equation: L-methionine + 2-oxoglutarate = 4-methylsulfanyl-2-oxobutanoate + L-glutamate
Left side:
- L-methionine [L-methionine zwitterion]: CHEBI:57844; formula C5H11NO2S, charge 0; SMILES CSCC[C@H]([NH3+])C(=O)[O-]
- 2-oxoglutarate [2-oxoglutarate(2−)]: CHEBI:16810; formula C5H4O5, charge -2; SMILES O=C([O-])CCC(=O)C(=O)[O-]
Right side:
- 4-methylsulfanyl-2-oxobutanoate [4-methylthio-2-oxobutanoate]: CHEBI:16723; formula C5H7O3S, charge -1; SMILES CSCCC(=O)C(=O)[O-]
- L-glutamate [L-glutamate(1−)]: CHEBI:29985; formula C5H8NO4, charge -1; SMILES [NH3+][C@@H](CCC(=O)[O-])C(=O)[O-]
Reaction SMILES (left to right): CSCC[C@H]([NH3+])C(=O)[O-].O=C([O-])CCC(=O)C(=O)[O-]>>CSCCC(=O)C(=O)[O-].[NH3+][C@@H](CCC(=O)[O-])C(=O)[O-]
Status: approved, chemically balanced.
Gene Ontology function: GO:0080099 L-methionine:2-oxoglutarate transaminase activity
Cross-references: KEGG R07396; MetaCyc RXN-14147
Specific form of: a 2-oxocarboxylate + L-methionine = 4-methylsulfanyl-2-oxobutanoate + an L-alpha-amino acid (RHEA:31763)

Literature: PMID:236311
